Organism: Homo sapiens

Regulation collected from pathway and interaction resources:
- HIF1A (Hypoxia-inducible factor 1-alpha) activates [this gene product] [ACSN, Wang; PMID 11557773, 14672622, 16782875]
- PIM2 (Serine/threonine-protein kinase pim-2) acts on [this gene product] [PhosphoSite, REACH, Sparser; PMID 29985480, 33854618, 33946854]
- AKT1 (RAC-alpha serine/threonine-protein kinase) activates [this gene product] [PhosphoSite, SIGNOR, iPTMnet; PMID 29985480, 31435020]
- ARNT+HIF1A complex activates [this gene product] [SPIKE; PMID 14517667]
- PRKCE (Protein kinase C epsilon type) acts on [this gene product] [HPRD, PhosphoPoint; PMID 12663490]
- SRC (Proto-oncogene tyrosine-protein kinase Src) activates [this gene product] [PhosphoSite, RLIMS-P, SIGNOR; PMID 28054552]
- TRAF6 (TNF receptor-associated factor 6) inhibits [this gene product] [SIGNOR; PMID 28980855]
- Signalling regulators without a cited paper, each activates [this gene product]: ARNT [Wang]
- Signalling regulators without a cited paper, each inhibits [this gene product]: ZHX2 [Wang]
- AR (Androgen receptor) induces transcription of [this gene product] [DoRothEA-A, DoRothEA-reviews, HTRIdb, DoRothEA confidence A; PMID 20610535, 24931201]
- HIF1A (Hypoxia-inducible factor 1-alpha) induces transcription of [this gene product] [ARACNe-GTEx, DoRothEA-A, ExTRI, HTRIdb, KEGG, NTNU.Curated, RegNetwork, TRED, DoRothEA confidence A; PMID 19689405, 19828020]
- SREBF1 (Sterol regulatory element-binding protein 1) induces transcription of [this gene product] [DoRothEA-A, ExTRI, HTRI, HTRIdb, NTNU.Curated, TRRUST, DoRothEA confidence A; PMID 14747281, 15627654]
- ARNT+HIF1A complex induces transcription of [this gene product] [SIGNOR; PMID 27692180]
- BACH1 (Transcription regulator protein BACH1) induces transcription of [this gene product] [SIGNOR; PMID 31257027]
- CREB1 (Cyclic AMP-responsive element-binding protein 1) induces transcription of [this gene product] [ExTRI, NTNU.Curated; PMID 20958264]
- MYC (Myc proto-oncogene protein) induces transcription of [this gene product] [ExTRI, NTNU.Curated, SIGNOR; PMID 17785433]
- PPARG (Peroxisome proliferator-activated receptor gamma) induces transcription of [this gene product] [ExTRI, NTNU.Curated; PMID 22334075]
- SP1 (Transcription factor Sp1) induces transcription of [this gene product] [ExTRI, NTNU.Curated, RegNetwork, TRED, DoRothEA confidence D; PMID 15661808]
- STAT3 (Signal transducer and activator of transcription 3) induces transcription of [this gene product] [ExTRI, NTNU.Curated; PMID 22354042]
- TP53 (Cellular tumor antigen p53) represses transcription of [this gene product] [SIGNOR; PMID 27692180]
- ZHX2 (Zinc fingers and homeoboxes protein 2) represses transcription of [this gene product] [ExTRI, NTNU.Curated; PMID 19273305]
- ZHX3 (Zinc fingers and homeoboxes protein 3) represses transcription of [this gene product] [ExTRI, NTNU.Curated; PMID 19273305]
- Transcription factors without a cited paper, each regulates transcription of [this gene product]: TFAP2A [ReMap, RegNetwork, TRED, DoRothEA confidence B]
- hsa-miR-143 targets the mRNA of [this gene product] [miRTarBase; PMID 22354042, 22593586, 22691140, 23376635, 24033605, 35070838]
- hsa-miR-125b targets the mRNA of [this gene product] [miRTarBase; PMID 22593586, 32415544]
- hsa-miR-181b-5p targets the mRNA of [this gene product] [miRTarBase; PMID 27314295, 28184935]
- hsa-miR-125a targets the mRNA of [this gene product] [miRTarBase; PMID 22593586]
- hsa-miR-145 targets the mRNA of [this gene product] [miRTarBase; PMID 38010958]
- hsa-miR-199a-5p targets the mRNA of [this gene product] [miRTarBase; PMID 26054020]
- hsa-miR-199b-3p targets the mRNA of [this gene product] [miRTarBase; PMID 34257820]
- hsa-miR-202-3p targets the mRNA of [this gene product] [miRTarBase; PMID 32194725]
- hsa-miR-374b-5p targets the mRNA of [this gene product] [miRTarBase; PMID 31878355]
- hsa-miR-487 targets the mRNA of [this gene product] [miRTarBase; PMID 32094325]
- hsa-miR-505 targets the mRNA of [this gene product] [miRTarBase; PMID 33520999]
- hsa-miR-513a-3p targets the mRNA of [this gene product] [miRTarBase; PMID 32537015]
- hsa-miR-513a-5p targets the mRNA of [this gene product] [miRTarBase; PMID 32537015]
- hsa-miR-603 targets the mRNA of [this gene product] [miRTarBase; PMID 35770296]
- Phosphorylation at Thr473 by PIM2 [PhosphoSite, REACH, Sparser; PMID 29985480, 33854618, 33946854]; AKT1 [PhosphoSite, SIGNOR; PMID 31435020]
- Phosphorylation at Tyr686 by SRC [PhosphoSite]
- Binding partners, no direction known: UBQLN1 [HPRD, IntAct, SPIKE; PMID 16189514, 25416956, 16713569]; UBQLN4 [HPRD, SPIKE; PMID 16713569]

Intercellular roles and location: intracellular

Target: HK2
Identifier: P52789
Protein name: Hexokinase-2